Regulon: FucR regulon
Species: Bacteroides ovatus ATCC 8483
Database: RegPrecise 3
Biological process: Fucose utilization
Effector: Fucose
Regulator family: GntR/Others
Regulator locus tag: BACOVA_03849
Regulog: FucR - Bacteroidaceae
Regulator type: Transcription factor
Regulation mode: repressor
Size: 6 genes in 1 operons
Method: comparative genomics reconstruction; positions are relative to the first gene's start codon

Regulated operons:
Operon fucR-fucI-fucA-fucK-fucU-fucP
  Site: CTTTGCATCAGCATAGTTCAGCATAG at -45 (score 6.6)
  fucR (BACOVA_03849): Transcriptional regulator of fucose utilization, GntR family
  fucI (BACOVA_03850): L-fucose isomerase (EC 5.3.1.25)
  fucA (BACOVA_03851): L-fuculose phosphate aldolase (EC 4.1.2.17)
  fucK (BACOVA_03852): L-fuculokinase (EC 2.7.1.51)
  fucU (BACOVA_03853): Possible alternative L-fucose mutarotase
  fucP (BACOVA_03854): L-fucose permease
